Pathway figure: Metabolic pathway of Bacillus subtilis producing MK-7 is divided into five modules, namely CCM pathway, SA pathway, MEP pathway, MK-7 pathway and biosynthesis
Paper: Metabolic Engineering Strategy for Bacillus subtilis Producing MK-7. Shiying Wu, et al. Foods. 2025 Dec;14(23). PMC12692220, F2
Automatic matches of the figure's words to Homo sapiens gene names (unchecked): CIT, MAL

Caption: The metabolic pathway of Bacillus subtilis producing MK-7 is divided into five modules, namely CCM pathway, SA pathway, MEP pathway, MK-7 pathway and biosynthesis. CCM pathway: GlcK glucose kinase; GlpK glycerol kinase; GlpD glycerol-3-phosphate oxidase; Zwf glucose-6-phosphate1-dehydrogenase; Pgi glucose-6-phosphate isomerase; GndA NADP+-dependent 6-P-gluconate dehydrogenase; YwlF sugar phosphate isomeras; Rpe ribulose-phosphate 3-epimerase; Tkt transketolase; Tal transaldolase; PfkA 6-phosphofructokinase; FbaA fructose-bisphosphate al-dolase; GapA glyceraldehyde-3-phosphate dehydrogenase; Pgk phosphoglycerate kinase; Eno enolase; TpiA tri-osephosphate isomerase; Pyk pyruvate kinase; PckA phosphoenolpyruvate carboxykinase; GltA citrate synthase; CitB aconitate hydratase; Icd isocitrate dehydrogenase; OdhB 2-oxoglutarate dehydrogenase E2 component; SucD suc-cinyl-CoA synthetase alpha subunit; SdhA succinate dehydrogenase flavoprotein subunit; SdhB succinate dehydro-genase iron-sulfur subunit; Mdh malate dehydrogenase; FumC fumarate hydratase; Pdh pyruvate dehydrogenase; AraM glycerol-1-phosphate dehydrogenase; MgsA methylglyoxal synthase; BdhA 2,3-butanediol dehydrogenase; Ack Acetate kinase MEP pathway: Dxs 1-deoxy-D-xylulose-5-phosphate synthase; Dxr 1-deoxy-D-xylulose-5-phosphate reductoisomerase; IspD 2-D-methyl-D-erythritol 4-phosphate cytidylyltransferase; IspE 4-diphosphocytidyl-2C-methyl-D-erythritol kinase; IspF 2-C-methyl-D-erythritol 2,4-cyclodiphosphate synthase; IspG 4-hydroxy-3-methylbut-2-en-1-yl diphosphate synthase; IspH 4-hydroxy-3-methylbut-2-enyl diphosphate reductase;Fni isopentenyl-diphosphate delta-isomerase; IspA farnesyl diphosphate synthase; HepS heptaprenyl diphosphate syn-thase component 1; HepT heptaprenyl diphosphate synthase component 2 MK-7 pathway: MenF menaquinone-specific isochorismate synthase; MenD 2-succinyl-5-enolpyruvyl-6-hydroxy-3-cyclohexene-1-carboxylate synthase; MenH 2-succinyl-6-hydroxy-2,4-cyclohexadiene-1-carboxylate synthase; MenC o-succinylbenzoate synthase; MenE 2-succinylbenzoate-CoA ligase; MenB 1,4-dihydroxy-2-naphthoyl-CoA synthase; YuxO 1,4-dihydroxy-2-naphthoyl-CoA hydrolase; MenA 1,4-dihydroxy-2-naphthoate polyprenyltransferase; MenG deme-thylmenaquinone methyltransferase; SA pathway: AroA 3-deoxy-D-arabino-heptulosonate 7-phosphate synthase; AroB 3-dehydroquinate synthase; AroC 3-dehydroquinate dehydratase; AroD shikimate 5-dehydrogenase; AroE 5-enolpyruvoylshikimate-3-phosphate synthase; AroF chorismate synthase; AroK shikimate kinase Biosynthesis: AroH chorismate mutase; TrpE anthranilate synthase; PabB para-aminobenzoate synthase; PabA anthranilate synthase
